GTF3C3: pathway-derived functional interactions
Reactome functional interaction network. Organism: Homo sapiens.

- GTF3C3 is functionally linked, without direction, to [same complex, shared input] BDP1, BRF1, CRCP, GTF3A, GTF3C1, GTF3C4, GTF3C5, NR3C1, POLR1C, POLR1D, POLR2E, POLR2F, POLR2H, POLR2K, POLR2L, POLR3A, POLR3B, POLR3C, POLR3D, POLR3E, POLR3F, POLR3G, POLR3GL, POLR3H, POLR3K, TBP.
- GTF3C3 is functionally linked, without direction, to [same complex] GTF3C2, GTF3C6.